Reaction: hydrogencarbonate (MNXM1094693) [side 1] + S-glutathionyl-ethacrynic-acid (MNXM162248) [side 1] + prostaglandin E1 (MNXM730388) [side 2] = hydrogencarbonate (MNXM1094693) [side 2] + S-glutathionyl-ethacrynic-acid (MNXM162248) [side 2] + prostaglandin E1 (MNXM730388) [side 1]
Mass and charge balanced. Transport between compartments.
Compounds:
- hydrogencarbonate (MNXM1094693; chebi:17544), CHO3, charge -1, SMILES [H]OC(=O)[O-]
- S-glutathionyl-ethacrynic-acid (MNXM162248; biggM:HC02201), C23H27Cl2N3O9S, charge 0, SMILES C=C(CC)C(=O)C1=C(Cl)C(Cl)=C(OCC(=O)SC[C@H](NC(=O)CC[C@H](N)C(=O)O)C(=O)NCC(=O)O)C=C1
- prostaglandin E1 (MNXM730388; chebi:57397), C20H33O5, charge -1, SMILES CCCCC[C@H](O)/C=C/[C@H]1[C@H](O)CC(=O)[C@@H]1CCCCCCC(=O)[O-]

The same reaction in each source database:
- BiGG: Bicarbonate [extracellular] + Prostaglandin E1 [cytosol] + S-glutathionyl-ethacrynic-acid [extracellular] = Bicarbonate [cytosol] + Prostaglandin E1 [extracellular] + S-glutathionyl-ethacrynic-acid [cytosol]

Names: Resistance-Nodulation-Cell Division (RND)
EC numbers: 2.A.60.1.5
Source identifiers: BiGG r2286
MetaNetX MNXR106183
